Organism: Homo sapiens
Source: miRTarBase
Content: experimentally tested microRNA to target interactions; genes are those of the organism named

Weak evidence from HITS-CLIP, PMID 19536157 (9):
- BFAR (bifunctional apoptosis regulator)
- CORO1C (coronin 1C)
- DDHD1 (DDHD domain containing 1)
- GPAT4 (glycerol-3-phosphate acyltransferase 4)
- NFATC2IP (nuclear factor of activated T cells 2 interacting protein)
- POU5F1 (POU class 5 homeobox 1)
- SLC25A22 (solute carrier family 25 member 22)
- TM4SF19 (transmembrane 4 L six family member 19)
- TOPAZ1 (testis and ovary specific TOPAZ 1)

Weak evidence from HITS-CLIP, PMID 22927820 (1):
- STAC2 (SH3 and cysteine rich domain 2)

Weak evidence from HITS-CLIP, PMID 23313552 (12):
CACNG8, CACUL1, CORO7, CRCP, DIPK2B, DNAJC10, FKBP14, FNIP1, GAPVD1, KBTBD6, KLHL7, RBM23

Weak evidence from HITS-CLIP, PMID 23706177 (6):
- DMAC2L (distal membrane arm assembly component 2 like)
- HERPUD1 (homocysteine inducible ER protein with ubiquitin like domain 1)
- PRORP (protein only RNase P catalytic subunit)
- SLC19A3 (solute carrier family 19 member 3)
- PRICKLE1 (prickle planar cell polarity protein 1)
- ZNF383 (zinc finger protein 383)

Weak evidence from HITS-CLIP, PMID 23824327 (60):
ADK AGO3 ANKRD36 ATCAY BBS1 BLOC1S3 C15orf40 C2orf68 CACNB2 CARHSP1 CREG2 CRKL CYB5D1 EIF2A EMP2 FBLIM1 FLVCR1 FXN GABPB1 GAN HACD4 HARBI1 HES2 HLCS HSPA4L
HUS1 IDE IVD KCNN3 LACTB NCR3LG1 NSD3 NUBPL OPA3 PDE6A PDLIM3 PIGG PLSCR1 RBBP4 RPP14 RTL10 RTN2 RUNDC1 SEC24D SLC30A6 SNX2 STAT1 TERF2 TIMM50 TIMM8A
TIRAP TMOD2 TRIM72 TRIP11 UGGT1 ZNF101 ZNF347 ZNF517 ZNF708 ZNF724

Weak evidence from HITS-CLIP, PMID 27418678 (2):
P3H2 SSTR2

Weak evidence from HITS-CLIP, PMID 28735896 (1):
- ERC1 (ELKS/RAB6-interacting/CAST family member 1)

Weak evidence from PAR-CLIP, PMID 20371350 (5):
VASN, ZNF460, SURF6, ERI2, PAWR

Weak evidence from PAR-CLIP, PMID 21572407 (3):
NUTF2 PRR14L TAF1D

Weak evidence from PAR-CLIP, PMID 22012620 (10):
LINC02873, RELCH, FRS2, RDH11, LVRN, HNRNPA1, WNT10A, TBPL2, CNGB1, ZNF704

Weak evidence from PAR-CLIP, PMID 22100165 (23):
MRPS5, TAF8, TMEM215, NUDT3, SLC36A4, AGPS, SEMA4G, CRACD, AGAP9, CLCN6, SEC14L3, CISD2, TOX4, CACNA2D4, TCN2, SERPINA4, PAPOLG, TBC1D8B, PNKD, RNF152, ZRANB2, MRPL3, TGFA

Weak evidence from PAR-CLIP, PMID 22291592 (3):
PHF12 PRDM2 RPS15A

Weak evidence from PAR-CLIP, PMID 23446348 (4):
MTRNR2L4, PEX26, SHOC2, SOCS5

Weak evidence from PAR-CLIP, PMID 23592263 (18):
- LAX1 (lymphocyte transmembrane adaptor 1)
- SLC11A2 (solute carrier family 11 member 2)
- CRLF3 (cytokine receptor like factor 3)
- PTP4A1 (protein tyrosine phosphatase 4A1)
- LDLR (low density lipoprotein receptor)
- BZW1 (basic leucine zipper and W2 domains 1)
- SKI (SKI proto-oncogene)
- SLC36A1 (solute carrier family 36 member 1)
- MPLKIP (M-phase specific PLK1 interacting protein)
- MDM4 (MDM4 regulator of p53)
- TFAM (transcription factor A, mitochondrial)
- PTCD3 (pentatricopeptide repeat domain 3)
- YWHAE (tyrosine 3-monooxygenase/tryptophan 5-monooxygenase activation protein epsilon)
- VPS35 (VPS35 retromer complex component)
- RBFOX2 (RNA binding fox-1 homolog 2)
- ACBD3 (acyl-CoA binding domain containing 3)
- SESN2 (sestrin 2)
- TANGO2 (transport and golgi organization 2 homolog)

Weak evidence from PAR-CLIP, PMID 26701625 (5):
SACK1B, SEC24C, TYRO3, ZNF560, ZNF587

Weak evidence from PAR-CLIP, PMID 27292025 (10):
GNE, MPPE1, SH3BP2, MSMO1, ZNF124, POLR1A, PLEKHG2, TEDDM1, GCNT3, DNTTIP2

microRNA: hsa-miR-203b-3p
